Potential molecular pathways of fatty acid, especially PA-induced vascular endothelial dysfunction, are illustrated and summarized—PA uptake by endothelial cells through fatty acid transporter or passive diffusion
Targeting Insulin Resistance, Reactive Oxygen Species, Inflammation, Programmed Cell Death, ER Stress, and Mitochondrial Dysfunction for the Therapeutic Prevention of Free Fatty Acid-Induced Vascular Endothelial Lipotoxicity. Chong-Sun Khoi, et al. Antioxidants (Basel). 2024 Dec;13(12). PMC11673094, F1

The potential molecular pathways of fatty acid, especially PA-induced vascular endothelial dysfunction, are illustrated and summarized—PA uptake by endothelial cells through fatty acid transporter or passive diffusion. PA activated ASM to enhance ROS generation through NOX2 and NOX4. Moreover, PA inhibited the SERCA pump, which induced ER stress and increased JNK expression. ER stress induced by PA promoted endothelial mesenchymal transition (EndMT). PA also inhibited the TysR/PARP1 pathway to downregulate the expression of MFN1, MFN2, and OPA1, leading to the fragmentation of mitochondria. PA could activate autophagy but suppress autophagy flux, which may modulate the senescence of endothelial cells. Furthermore, PA increases NPM levels to activate the NF-kB pathway, leading to inflammation. Meanwhile, PA started the TLR4-dependent MyD88 and TIRF pathway, growing the inflammatory mediator MCP-1 and ICAM-1 levels. PA suppressed DDK1 to induce CCN1-related cell apoptosis. In addition, PA activated the NLRP3/caspase-1 pathway to induce pyroptosis of endothelial cells. Moreover, PA enhanced the expression of SGLT1 and SGLT2 to inhibit the PI3K/AKT/eNOS signaling pathway, leading to insulin resistance. ASM: acid sphingomyelinase; Bax: Bcl-2 associated x protein; CCN1: cysteine-rich angiogenic inducer 61; DDK1: Dickkopf-1; ER stress: endoplasmic reticulum stress; ICAM-1: intercellular cell adhesion molecule-1; IKB: inhibitor of nuclear kappa B protein; IRS-1: insulin receptor substrate-1; MCP-1: monocyte chemotactic protein-1; MFN1: mitofusin-1; MFN2: mitofusin-2; MyD88: myeloid differentiation primary response gene 88; NPM: nucleophosmin; NOX2: NAPDH oxidase 2; NOX4: NAPDH oxidase 4; NLRP3: NOD-like receptor protein 3; OPA1: optic atrophy 1 protein; PTX3: pentraxin 3; SGLT1: sodium glucose cotransporters 1; SGLT2: sodium glucose cotransporters 2; SERCA: sarco/endoplasmic reticulum calcium ATPase; TLR4: toll-like receptor 4; TRIF: toll/interleukin-1 receptor (TIR)-domain containing adaptor-inducing interferon-b; TRAF6: tumor necrosis factors (TNF) receptor-associated factor-6; TysR/PARP1: tyrosyl transfer-RNA synthetase/poly (ADP-ribose) polymerase 1

Possible Homo sapiens genes, matched automatically to the figure's text: NOX4, PARP1, TLR4, MFN1, MFN2, OPA1, IRS1, NLRP3, CCN1, MYD88, TRAF6, ICAM1, PTX3
